Reaction: H2O + 2-Naphthyl chloromethylphosphonate <-> beta-Naphthol + Chloromethylphosphonate (SABIO-RK)

Bos taurus: phosphodiesterase I (EC 3.1.4.1), ENPP3 (P15396). Source: Enzymic hydrolysis of phosphonate esters. Reaction mechanism of intestinal 5'-nucleotide phosphodiesterase (PMID 191060).
  - 2-Naphthyl chloromethylphosphonate + H2O => beta-Naphthol + Chloromethylphosphonate; tissue intestine; rate law Ping Pong Bi Bi; pH 8, 30 °C; Km(2-Naphthyl chloromethylphosphonate) 0.083 M, Vmax 0.008833 mol s^-1 g^-1